Reaction: 2-oxoglutarate + O2 + (2R,3S,4S)-Leucoanthocyanidin = CO2 + succinate + (4S)- 2,3-Dehydroflavan-3,4-diol + H2O
Mass and charge balanced.
Compounds:
- 2-oxoglutarate (MNXM1368744; chebi:16810), C5H4O5, charge -2, SMILES O=C([O-])CCC(=O)C(=O)[O-]
- O2 (MNXM735438; chebi:15379), O2, charge 0, SMILES O=O
- (2R,3S,4S)-Leucoanthocyanidin (MNXM738693; keggC:C21418), C15H14O3, charge 0, SMILES O[C@@H]1[C@@H](C2=CC=CC=C2)OC2=CC=CC=C2[C@@H]1O
- CO2 (MNXM13; chebi:16526), CO2, charge 0, SMILES O=C=O
- succinate (MNXM25; chebi:30031), C4H4O4, charge -2, SMILES O=C([O-])CCC(=O)[O-]
- (4S)- 2,3-Dehydroflavan-3,4-diol (MNXM814691; keggC:C21832), C15H12O3, charge 0, SMILES OC1=C(C2=CC=CC=C2)OC2=CC=CC=C2[C@@H]1O
- H2O (WATER; mnx:WATER), H2O, charge 0, SMILES [H]O[H]

The same reaction in each source database:
- KEGG: (2R,3S,4S)-Leucoanthocyanidin + 2-Oxoglutarate + Oxygen <=> (4S)- 2,3-Dehydroflavan-3,4-diol + Succinate + CO2 + H2O

Names: anthocyanidin synthase
EC numbers: 1.14.20.4 (anthocyanidin synthase)
Source identifiers: KEGG R11991
MetaNetX MNXR163587
